Left side:
- sitosterol: CHEBI:27693; formula C29H50O, charge 0; SMILES CC[C@H](CC[C@@H](C)[C@H]1CC[C@H]2[C@@H]3CC=C4C[C@@H](O)CC[C@]4(C)[C@H]3CC[C@]12C)C(C)C
- UDP-alpha-D-glucose [UDP-α-D-glucose(2−)]: CHEBI:58885; formula C15H22N2O17P2, charge -2; SMILES O=c1ccn([C@@H]2O[C@H](COP(=O)([O-])OP(=O)([O-])O[C@H]3O[C@H](CO)[C@@H](O)[C@H](O)[C@H]3O)[C@@H](O)[C@H]2O)c(=O)[nH]1
Right side:
- sitosteryl 3-beta-D-glucoside [daucosterol]: CHEBI:67554; formula C35H60O6, charge 0; SMILES CC[C@H](CC[C@@H](C)[C@H]1CC[C@H]2[C@@H]3CC=C4C[C@@H](O[C@@H]5O[C@H](CO)[C@@H](O)[C@H](O)[C@H]5O)CC[C@]4(C)[C@H]3CC[C@]12C)C(C)C
- UDP [UDP(3−)]: CHEBI:58223; formula C9H11N2O12P2, charge -3; SMILES O=c1ccn([C@@H]2O[C@H](COP(=O)([O-])OP(=O)([O-])[O-])[C@@H](O)[C@H]2O)c(=O)[nH]1
- H(+) [hydron]: CHEBI:15378; formula H, charge 1; SMILES [H+]
Reaction SMILES (left to right): [H][C@@]12C/C=C3/C[C@@H](O)CC[C@]3(C)[C@@]1([H])CC[C@@]1(C)[C@@]2([H])CC[C@]1([H])[C@H](C)CC[C@@H](CC)C(C)C.O=C1C=CN([C@@H]2O[C@H](COP(=O)([O-])OP(=O)([O-])O[C@H]3O[C@H](CO)[C@@H](O)[C@H](O)[C@H]3O)[C@@H](O)[C@H]2O)C(=O)N1>>[H][C@@]12C/C=C3/C[C@@H](O[C@@H]4O[C@H](CO)[C@@H](O)[C@H](O)[C@H]4O)CC[C@]3(C)[C@@]1([H])CC[C@@]1(C)[C@@]2([H])CC[C@]1([H])[C@H](C)CC[C@@H](CC)C(C)C.O=C1C=CN([C@@H]2O[C@H](COP(=O)([O-])OP(=O)([O-])[O-])[C@@H](O)[C@H]2O)C(=O)N1.[H+]
Status: approved, chemically balanced.

Literature: PMID:17324374, PMID:28649260, PMID:17293176

These participants make up RHEA:61832: sitosterol + UDP-alpha-D-glucose = sitosteryl 3-beta-D-glucoside + UDP + H(+)
Gene Ontology function: GO:0016906 sterol 3-beta-glucosyltransferase activity
Cross-references: MetaCyc RXN-12128
Specific form of: a sterol + UDP-alpha-D-glucose = a sterol 3-beta-D-glucoside + UDP + H(+) (RHEA:22724)
